EC 3.6.1.17: bis(5'-nucleosyl)-tetraphosphatase (asymmetrical) (BRENDA) (part 2 of 3)
Reaction: P1,P4-bis(5'-guanosyl) tetraphosphate + H2O = GTP + GMP

Protein in Rattus norvegicus: studied in [Lobaton 1975, Vallejo 1976, Cameselle 1982, Costas 1986, Cameselle 1983, Cameselle 1984, Costas 1987, Pinto 1991]
Natural substrates and products in Rattus norvegicus: P1,P4-bis(5'-adenosyl) tetraphosphate + H2O -> ATP + AMP [Lobaton 1975, Vallejo 1976, Cameselle 1982, Costas 1986, Pinto 1991]; P1,P4-bis(5'-guanosyl)tetraphosphate + H2O -> GTP + GMP [Lobaton 1975, Vallejo 1976, Cameselle 1982, Costas 1986]
Substrates and products in Rattus norvegicus: P1,P4-bis(5'-uridyl) tetraphosphate + H2O -> UTP + UMP [Vallejo 1976]; P1,P4-bis(5'-xanthosyl) tetraphosphate + H2O -> XTP + XMP [Vallejo 1976]; P1,P4-bis(5'-adenosyl) tetraphosphate + H2O -> ATP + AMP [Cameselle 1983, Cameselle 1984]; P1,P4-bis(5'-guanosyl)tetraphosphate + H2O -> GTP + GMP [Cameselle 1984]
Metals and ions in Rattus norvegicus: Mg2+ (required, maximum activity at 5 mM) [Lobaton 1975]; Mn2+ (15% of maximum activity) [Lobaton 1975]; Mg2+ (required) [Cameselle 1982, Cameselle 1984]; Mn2+ (required, more effective than Mg2+) [Cameselle 1982]
Activators (+) in Rattus norvegicus: EDTA (able to reverse Zn2+ inhibition) [Cameselle 1983]; fructose 2,6-diphosphate (able to reverse Zn2+ inhibition, ineffective on the enzyme without Zn2+) [Costas 1987]
Inhibitors (-) in Rattus norvegicus: adenosine 5'-tetraphosphate (Ki in nanomolar range) [Lobaton 1975, Vallejo 1976, Pinto 1991]; guanosine 5'-tetraphosphate (Ki in nanomolar range) [Lobaton 1975, Vallejo 1976, Cameselle 1984]; ADP [Vallejo 1976]; AMP [Vallejo 1976]; ATP [Vallejo 1976]; GDP [Vallejo 1976]; GMP [Vallejo 1976]; GTP [Vallejo 1976]; Ca2+ (50% inhibition at 0.025 mM) [Cameselle 1982]; Zn2+ (non-competitive, reversible with EDTA, very strong inhibitor) [Cameselle 1983]; Ca2+ [Cameselle 1984]; fructose-6-phosphate (slight inhibition) [Costas 1987]; Zn2+ (reversible with fructose-2,6-diphosphate) [Costas 1987]; fluoride [Pinto 1991]; Zn2+ [Pinto 1991]
Ki in Rattus norvegicus: 0.025 mM for Ca2+ [Cameselle 1982]
KM in Rattus norvegicus: 0.002 mM for P1,P4-bis(5'-adenosyl) tetraphosphate [Lobaton 1975, Vallejo 1976]; 0.002 mM for P1,P4-bis(5'-guanosyl) tetraphosphate [Lobaton 1975, Vallejo 1976]; 0.01 mM for P1,P4-bis(5'-uridyl) tetraphosphate [Vallejo 1976]; 0.016 mM for P1,P4-bis(5'-xanthosyl) tetraphosphate [Vallejo 1976]; 0.007 mM for P1,P4-bis(5'-adenosyl) tetraphosphate [Cameselle 1983]; 0.001 mM for P1,P4-bis(5'-guanosyl) tetraphosphate [Cameselle 1984]; 0.005 mM for P1,P4-bis(5'-adenosyl) tetraphosphate [Cameselle 1984]
Specific activity in Rattus norvegicus: 0.002 µmol/min/mg (crude extract) [Lobaton 1975]; 0.436 µmol/min/mg (partially purified enzyme) [Lobaton 1975]
Localisation in Rattus norvegicus: cytosol [Cameselle 1982, Cameselle 1983]; nucleus (activity found in cytosol and nucleus, changing separation depending on tissue) [Cameselle 1982]; mitochondrion (isolated mitochondria used) [Costas 1986]
Source tissue in Rattus norvegicus: liver [Vallejo 1976, Cameselle 1982, Cameselle 1984, Pinto 1991]; brain [Cameselle 1982]; intestinal mucosa [Cameselle 1982]; kidney [Cameselle 1982]; muscle [Cameselle 1982]
Molecular weight in Rattus norvegicus: 22000 Da (gel filtration) [Lobaton 1975, Cameselle 1984]; 21000 Da (gel filtration) [Vallejo 1976, Costas 1986]; 19900-22000 Da (gel filtration, exact MW depending on tissue) [Cameselle 1982]
pH optimum in Rattus norvegicus: 8 [Lobaton 1975]; 7-8.5 (depending on tissue) [Cameselle 1982]; 7.5 [Cameselle 1984]
pH stability in Rattus norvegicus: 4.1 (95% loss of activity within 1 min) [Vallejo 1976]
Purification in Rattus norvegicus: partial [Lobaton 1975, Cameselle 1983]

Protein in Artemia salina: brine shrimp [Warner 1965, Vallejo 1974, Vallejo 1976]
Natural substrates and products in Artemia salina: P1,P4-bis(5'-guanosyl)tetraphosphate + H2O => GTP + GMP [Warner 1965]; P1,P4-bis(5'-guanosyl)tetraphosphate + H2O -> GTP + GMP [Vallejo 1974, Vallejo 1976]; P1,P4-bis(5'-adenosyl) tetraphosphate + H2O -> ATP + AMP [Vallejo 1976]
Substrates and products in Artemia salina: DNA + H2O -> ? (poor substrate) [Warner 1965]; P1,P3-bis(5'-guanosyl) triphosphate + H2O -> ? (poor substrate) [Warner 1965]; RNA + H2O -> ? (poor substrate) [Warner 1965]; P1,P4-bis(5'-uridyl) tetraphosphate + H2O -> UTP + UMP [Vallejo 1976]; P1,P4-bis(5'-xanthosyl) tetraphosphate + H2O -> XTP + XMP [Vallejo 1976]
Metals and ions in Artemia salina: Mg2+ (required) [Warner 1965]; Mn2+ (able to substitute for Mg2+, 70% of activity at equal metal ion concentration) [Warner 1965]; Zn2+ (25% of activity) [Warner 1965]
Inhibitors (-) in Artemia salina: EDTA [Warner 1965]; fluoride [Warner 1965]; Ionic strength (significant inhibition at high ionic strength) [Warner 1965]; p-mercuribenzoate [Warner 1965]; adenosine 5'-tetraphosphate (Ki in nanomolar range) [Vallejo 1974, Vallejo 1976]; ATP (competitive) [Vallejo 1974]; GDP (competitive) [Vallejo 1974]; GMP (competitive) [Vallejo 1974]; GTP (competitive) [Vallejo 1974]; guanosine 5'-tetraphosphate (Ki in nanomolar range) [Vallejo 1974, Vallejo 1976]; ADP [Vallejo 1976]; AMP [Vallejo 1976]; ATP [Vallejo 1976]; GDP [Vallejo 1976]; GMP [Vallejo 1976]; GTP [Vallejo 1976]
KM in Artemia salina: 1.03 mM for P1,P4-bis(5'-guanosyl) tetraphosphate [Warner 1965]; 0.005 mM for P1,P4-bis(5'-guanosyl) tetraphosphate [Vallejo 1974, Vallejo 1976]; 0.002 mM for P1,P4-bis(5'-guanosyl) tetraphosphate [Vallejo 1976]; 0.011 mM for P1,P4-bis(5'-uridyl) tetraphosphate [Vallejo 1976]; 0.018 mM for P1,P4-bis(5'-xanthosyl) tetraphosphate [Vallejo 1976]
Specific activity in Artemia salina: 0.001 µmol/min/mg (crude extract) [Warner 1965]; 0.2 µmol/min/mg (purified enzyme) [Warner 1965]; 0.0015 µmol/min/mg (crude extract) [Vallejo 1974]; 0.023 µmol/min/mg (partially purified enzyme) [Vallejo 1974]
Localisation in Artemia salina: cytosol [Vallejo 1974]
Source tissue in Artemia salina: egg (undeveloped) [Warner 1965]
Molecular weight in Artemia salina: 17500 Da (gel filtration) [Vallejo 1976]
pH optimum in Artemia salina: 8 [Warner 1965]
Temperature optimum in Artemia salina: 45 °C [Warner 1965]
pH stability in Artemia salina: 5-10 (stable) [Warner 1965]; 4.1 (no loss of activity within 4 h, 25% loss of activity within 24 h) [Vallejo 1976]
Thermal stability in Artemia salina: 37 °C (5 min, complete inactivation) [Warner 1965]; 37 °C (5 min, 18% inactivation) [Warner 1965]; 45 °C (5 min, 69% inactivation) [Warner 1965]
Storage in Artemia salina: -20°C crude salt fraction, 2-3 days [Warner 1965]; -20°C, low ionic strength solution, several months, no loss of activity [Warner 1965]
Purification in Artemia salina: partial [Vallejo 1974]

Protein in Drosophila melanogaster: Datp (Q4V6M1) [Winward 2007]
Natural substrates and products in Drosophila melanogaster: 5',5'-diadenosine tetraphosphate + H2O -> ATP + AMP [Winward 2007]
Substrates and products in Drosophila melanogaster: 5',5'-diadenosine hexaphosphate + H2O -> 2 ATP (diadenosine hexaphosphate is efficiently hydrolysed to ATP only at pH 7.5 with 20 mM Mg2+) [Winward 2007]; 5',5'-diadenosine pentaphosphate + H2O -> ATP + ADP [Winward 2007]; 5',5'-diadenosine tetraphosphate + H2O -> ATP + AMP (best substrate) [Winward 2007]; adenosine-5'-pentaphospho-5'-guanosine + H2O -> ? [Winward 2007]; adenosine-5'-tetraphospho-5'-guanosine + H2O -> ? [Winward 2007]; Apf always produces an NTP product, with substrate preference depending on pH and divalent ion [Winward 2007]
Metals and ions in Drosophila melanogaster: Co2+ (the enzyme is dependent on divalent cations) [Winward 2007]; Mg2+ (the enzyme is dependent on divalent cations, preferred cation, best at 3-10 mM) [Winward 2007]; Mn2+ (the enzyme is dependent on divalent cations) [Winward 2007]; no activation by Cu2+, Fe2+, Ni2+ or Ca2+ [Winward 2007]; Zn2+ (the enzyme is dependent on divalent cations, high activity) [Winward 2007]
Inhibitors (-) in Drosophila melanogaster: fluoride (fluoride potently inhibits diadenosine tetraphosphate hydrolysis in the presence of Mg2+, whereas it is ineffective in the presence of Zn2+, because inhibition involves a specific, MgF3--containing transition state analogue complex, overview) [Winward 2007]
IC50 in Drosophila melanogaster: 0.02 mM for fluoride (in presence of Mg2+) [Winward 2007]
KM in Drosophila melanogaster: kinetics strongly depend on pH and cation, overview [Winward 2007]; 0.009 mM for 5',5'-diadenosine tetraphosphate (pH 6.5, 1 mm Zn2+) [Winward 2007]; 0.012 mM for 5',5'-diadenosine tetraphosphate (pH 7.5, 20 mM Mg2+) [Winward 2007]; 0.015 mM for 5',5'-diadenosine hexaphosphate (pH 7.5, 20 mM Mg2+) [Winward 2007]
kcat in Drosophila melanogaster: 4 s-1 for 5',5'-diadenosine hexaphosphate (pH 7.5, 20 mM Mg2+) [Winward 2007]; 13 s-1 for 5',5'-diadenosine tetraphosphate (pH 7.5, 20 mM Mg2+) [Winward 2007]; 43 s-1 for 5',5'-diadenosine tetraphosphate (pH 6.5, 1 mM Zn2+) [Winward 2007]
Localisation in Drosophila melanogaster: nucleus (association with euchromatin and facultative heterochromatin) [Winward 2007]
Source tissue in Drosophila melanogaster: patterns of Apf expression in Drosophila melanogaster tissues, semi-quantitative RT-PCR, highest expression levels in embryos and adult females, overview [Winward 2007]
Subunits in Drosophila melanogaster: the enzyme contains a Nudix motif [Winward 2007]
pH optimum in Drosophila melanogaster: 6.5-7.5 (activity depends on the substrate and the divalent cation) [Winward 2007]
Temperature optimum in Drosophila melanogaster: 25-40 °C (broad optimum) [Winward 2007]
Temperature range in Drosophila melanogaster: 20-60 °C (65% of maximal activity at 52°C) [Winward 2007]
Thermal stability in Drosophila melanogaster: 60 °C (20 min, 55% remaining activity) [Winward 2007]; 95 °C (20 min, 1 mM Mn2+, a little amount of activity is remaining) [Winward 2007]
Cloning in Drosophila melanogaster: DNA and amino acid sequence determination and analysis, sequence comparison, expression of His-tagged Apf in Spodoptera frugiperda Sf21 cells, expression of EGFP-tagged enzyme in Drosophila melanbogaster Mel-2 cells [Winward 2007]
Purification in Drosophila melanogaster: recombinant His-tagged Apf from Spodoptera frugiperda Sf21 cells by nickel affinity chromatography with removal of the His-tag [Winward 2007]
Names used in Drosophila melanogaster: Ap4A hydrolase [Winward 2007]; Apf [Winward 2007]; Apf is a typical member of the bis (5'-nucleosyl)-tetraphosphatase subfamily of Nudix hydrolases [Winward 2007]; Nudix hydrolase [Winward 2007]

Protein in Arabidopsis thaliana: NUDT25 (Q9C6Z2) [Szurmak 2008]
Natural substrates and products in Arabidopsis thaliana: diadenosine 5',5'-P1,P4-tetraphosphate + H2O -> ATP + AMP + ? (key enzyme controlling the in vivo concentration of diadenosine 5',5'-P1,P4 tetraphosphate (Ap4A) - an important signaling molecule involved in regulation of DNA replication and repair, signaling in stress response and apoptosis) [Szurmak 2008]; diadenosine 5',5'-P1,P5-pentaphosphate + H2O -> ATP + ADP [Szurmak 2008]; diguanosine 5',5'-P1,P4-tetraphosphate + H2O -> GTP + GMP [Szurmak 2008]; enzyme hydrolyses bis(5'-nucleosidyl) polyphosphates (Np4-6N') in such a way that a nucleosidyl triphosphate is always one of the products [Szurmak 2008]
Metals and ions in Arabidopsis thaliana: Ca2+ (no activity in the presence of 1.0 and 5.0 mM Ca2+) [Szurmak 2008]; Cd2+ (no activity in the presence of 1.0 mM Cd2+, weak enzyme activation at 5 mM (4.% compared to 1.5 mM Mn2+)) [Szurmak 2008]; Mg2+ (no activity in the presence of 1 mM Mg2+, 9.1% relative activity at 5 mM Mg2+ compared to 1.5 mM Mn2+) [Szurmak 2008]; Mn2+ (enzyme preferentially hydrolyses diadenosine 5',5'-P1P4 tetraphosphate in the form of a Mn2+ complex at a concentration of 1.5 mM, 37.7% relative activity at 0.5 mM compared to 1.5 mM Mn2+) [Szurmak 2008]; Zn2+ (enzyme exhibit residual activity in the presence of 1.5 mM Zn2+ ions, 28.4% relative activity at 5 mM Zn2+ compared to 1.5 mM Mn2+) [Szurmak 2008]
Specific activity in Arabidopsis thaliana: 5.9 µmol/min/mg (Mn2+ concentration 0.15 mM) [Szurmak 2008]; 19.2 µmol/min/mg (Mn2+ concentration 0.75 mM) [Szurmak 2008]; 27 µmol/min/mg (maximal activity of the enzyme coincides with total Mn2+ and Ap4A concentrations of 1 mM, at such concentrations the Mn(Ap4A) complex dominates and the concentration of its components Mn2+ = Ap4A are 0.083 mM, an excess of either Mn2+ or Ap4A over Mn(Ap4A) results in a decrease of the reaction rate) [Szurmak 2008]; 31.1 µmol/min/mg (Mn2+ concentration 1.5 mM) [Szurmak 2008]; 55.2 µmol/min/mg (Mn2+ concentration 3.5 mM) [Szurmak 2008]; 70.5 µmol/min/mg (Mn2+ concentration 6.5 mM) [Szurmak 2008]
Molecular weight in Arabidopsis thaliana: 21670 Da (by electrospray ionization quadrupole time-of-flight mass spectrometry) [Szurmak 2008]
pH optimum in Arabidopsis thaliana: 8 (assay at) [Szurmak 2008]
pH range in Arabidopsis thaliana: 6.8-9.5 (in the presence of 3.5 mM Mn2+, the enzyme is active over a wide pH range) [Szurmak 2008]
pI in Arabidopsis thaliana: 4.1 (deduced pI from amino acid sequence) [Szurmak 2008]
Cloning in Arabidopsis thaliana: overexpression in Escherichia coli [Szurmak 2008]
Purification in Arabidopsis thaliana: by affinity chromatography by means of nickel-nitrilotriacetic acid agarose [Szurmak 2008]
Names used in Arabidopsis thaliana: Ap4A hydrolase [Szurmak 2008]; asymmetrical bis-(5'-nucleosidyl)-tetraphosphatase [Szurmak 2008]; AtNUDX25 protein [Szurmak 2008]; diadenosine 5',5'-P1P4 tetraphosphate hydrolase [Szurmak 2008]

Protein in Chlamydia trachomatis: serovar 434/Bu [Barta 2014]
Substrates and products in Chlamydia trachomatis: diadenosine 5',5''-P1,P4-tetraphosphate + H2O -> ATP + AMP [Barta 2014]
Metals and ions in Chlamydia trachomatis: Mg2+ (in the presence of Mn2+ the Km value for diadenosine 5',5''-P1,P4-tetraphosphate is roughly two orders of magnitude tighter than in the presence of Mg2+) [Barta 2014]; Mn2+ (in the presence of Mn2+ the Km value for diadenosine 5',5''-P1,P4-tetraphosphate is roughly two orders of magnitude tighter than in the presence of Mg2+) [Barta 2014]
KM in Chlamydia trachomatis: 0.005 mM for diadenosine 5',5''-P1,P4-tetraphosphate (presence of 5.0 mM MnCl2, pH 7.5, 22°C) [Barta 2014]; 0.0073 mM for diadenosine 5',5''-P1,P4-tetraphosphate (presence of 1.5 mM MnCl2, pH 7.5, 22°C) [Barta 2014]; 0.0093 mM for diadenosine 5',5''-P1,P4-tetraphosphate (presence of 3.0 mM MnCl2, pH 7.5, 22°C) [Barta 2014]; 0.326 mM for diadenosine 5',5''-P1,P4-tetraphosphate (presence of 3.0 mM MgCl2, pH 7.5, 22°C) [Barta 2014]; 0.333 mM for diadenosine 5',5''-P1,P4-tetraphosphate (presence of 5.0 mM MgCl2, pH 7.5, 22°C) [Barta 2014]; 0.407 mM for diadenosine 5',5''-P1,P4-tetraphosphate (presence of 1.5 mM MgCl2, pH 7.5, 22°C) [Barta 2014]
kcat in Chlamydia trachomatis: 0.68 s-1 for diadenosine 5',5''-P1,P4-tetraphosphate (presence of 5.0 mM MnCl2, pH 7.5, 22°C) [Barta 2014]; 1.51 s-1 for diadenosine 5',5''-P1,P4-tetraphosphate (presence of 3.0 mM MnCl2, pH 7.5, 22°C) [Barta 2014]; 1.6 s-1 for diadenosine 5',5''-P1,P4-tetraphosphate (presence of 1.5 mM MnCl2, pH 7.5, 22°C) [Barta 2014]; 1.78 s-1 for diadenosine 5',5''-P1,P4-tetraphosphate (presence of 1.5 mM MgCl2, pH 7.5, 22°C) [Barta 2014]; 2.24 s-1 for diadenosine 5',5''-P1,P4-tetraphosphate (presence of 3.0 mM MgCl2, pH 7.5, 22°C) [Barta 2014]; 3.25 s-1 for diadenosine 5',5''-P1,P4-tetraphosphate (presence of 5.0 mM MgCl2, pH 7.5, 22°C) [Barta 2014]
kcat/KM in Chlamydia trachomatis: 4.4 mM-1 s-1 for diadenosine 5',5''-P1,P4-tetraphosphate (presence of 1.5 mM MgCl2, pH 7.5, 22°C) [Barta 2014]; 6.9 mM-1 s-1 for diadenosine 5',5''-P1,P4-tetraphosphate (presence of 3.0 mM MgCl2, pH 7.5, 22°C) [Barta 2014]; 9.8 mM-1 s-1 for diadenosine 5',5''-P1,P4-tetraphosphate (presence of 5.0 mM MgCl2, pH 7.5, 22°C) [Barta 2014]; 140 mM-1 s-1 for diadenosine 5',5''-P1,P4-tetraphosphate (presence of 5.0 mM MnCl2, pH 7.5, 22°C) [Barta 2014]; 160 mM-1 s-1 for diadenosine 5',5''-P1,P4-tetraphosphate (presence of 3.0 mM MnCl2, pH 7.5, 22°C) [Barta 2014]; 220 mM-1 s-1 for diadenosine 5',5''-P1,P4-tetraphosphate (presence of 1.5 mM MnCl2, pH 7.5, 22°C) [Barta 2014]
Crystal structure in Chlamydia trachomatis: structures of both apo- and ligand-bound CT771, to 2.6 A and 1.9 A resolution, respectively. The structure shows a alphabetaalpha-sandwich motif with many conserved elements lining the putative Nudix active site [Barta 2014]
Names used in Chlamydia trachomatis: CT771 [Barta 2014]; nudH [Barta 2014]

Protein in Plasmodium falciparum: C0H4F3 [Osman 2012]
Substrates and products in Plasmodium falciparum: 5',5''-diadenosine pentaphosphate + H2O -> ATP + ADP (product: 42% of the activity with 5',5''-diadenosine tetraphosphate) [Osman 2012]; 5',5''-diadenosine tetraphosphate + H2O -> ATP + AMP [Osman 2012]
Metals and ions in Plasmodium falciparum: Co2+ (5 mM, 42% of the activity with Mg2+) [Osman 2012]; Mg2+ (best activator, maximum activity at 5 mM) [Osman 2012]; Mn2+ (5 mM, 11% of the activity with Mg2+) [Osman 2012]; no activation by Ca2+ [Osman 2012]; Zn2+ (5 mM, 2% of the activity with Mg2+) [Osman 2012]
KM in Plasmodium falciparum: 0.0006 mM for 5',5''-diadenosine tetraphosphate (wild-type, pH 7.5, 22°C) [Osman 2012]; 0.0008 mM for 5',5''-diadenosine tetraphosphate (mutant P133F, pH 7.5, 22°C) [Osman 2012]; 0.003 mM for 5',5''-diadenosine tetraphosphate (mutant P133A, pH 7.5, 22°C) [Osman 2012]
kcat in Plasmodium falciparum: 0.013 s-1 for 5',5''-diadenosine tetraphosphate (mutant P133F, pH 7.5, 22°C) [Osman 2012]; 0.042 s-1 for 5',5''-diadenosine tetraphosphate (wild-type, pH 7.5, 22°C) [Osman 2012]; 0.08 s-1 for 5',5''-diadenosine tetraphosphate (mutant P133A, pH 7.5, 22°C) [Osman 2012]
Variants in Plasmodium falciparum: P133A (5fold increase in Km value) [Osman 2012]; P133F (3fold decrease in kcat value) [Osman 2012]
Subunits in Plasmodium falciparum: x * 17000, SDS-PAGE [Osman 2012]
Molecular weight in Plasmodium falciparum: 17000 Da (x * 17000, SDS-PAGE) [Osman 2012]
pH optimum in Plasmodium falciparum: 7.5 [Osman 2012]
Temperature optimum in Plasmodium falciparum: 60 °C [Osman 2012]
Thermal stability in Plasmodium falciparum: 70 °C (10 min, 39% of initial activity) [Osman 2012]
Cloning in Plasmodium falciparum: expression in Escherichia coli [Osman 2012]
Names used in Plasmodium falciparum: PFE1035c [Osman 2012]

Protein in Mus musculus: studied in [Moreno 1982]
Natural substrates and products in Mus musculus: P1,P4-bis(5'-adenosyl) tetraphosphate + H2O -> ATP + AMP [Moreno 1982]; P1,P4-bis(5'-guanosyl)tetraphosphate + H2O -> GTP + GMP [Moreno 1982]
Substrates and products in Mus musculus: P1,P4-bis(5'-xanthosyl) tetraphosphate + H2O -> XTP + XMP [Moreno 1982]
Metals and ions in Mus musculus: Mg2+ (required, maximum activity at 1 mM) [Moreno 1982]; Mn2+ (required, maximum activity at 0.5 mM) [Moreno 1982]
Inhibitors (-) in Mus musculus: adenosine 5'-tetraphosphate (Ki in nanomolar range) [Moreno 1982]; ADP [Moreno 1982]; AMP [Moreno 1982]; ATP [Moreno 1982]; GDP [Moreno 1982]; GMP [Moreno 1982]; GTP [Moreno 1982]; guanosine 5'-tetraphosphate (Ki in nanomolar range) [Moreno 1982]; UDP [Moreno 1982]; uridine 5'-tetraphosphate (Ki in nanomolar range) [Moreno 1982]; UTP [Moreno 1982]
Specific activity in Mus musculus: 0.0074 µmol/min/mg (crude exctract) [Moreno 1982]; 0.276 µmol/min/mg (partially purified enzyme) [Moreno 1982]
Source tissue in Mus musculus: Ehrlich ascites carcinoma cell [Moreno 1982]
Molecular weight in Mus musculus: 19800 Da (gel filtration) [Moreno 1982]
Purification in Mus musculus: partial [Moreno 1982]

Protein in Aquifex aeolicus: apfA (O66548) [Jeyakanthan 2010]
Substrates and products in Aquifex aeolicus: P1,P4-bis(5'-adenosyl) tetraphosphate + H2O -> ATP + AMP (best substrate) [Jeyakanthan 2010]; P1,P5-bis(5'-adenosyl) pentaphosphate + H2O -> ATP + ADP [Jeyakanthan 2010]; P1,P6-bis(5'-adenosyl) hexaphosphate + H2O -> ATP [Jeyakanthan 2010]
KM in Aquifex aeolicus: 0.054 mM for P1,P4-bis(5'-adenosyl) tetraphosphate (in 50 mM Tris-HCl, 100 mM KCl, 5 mM MgCl2, pH 7.6, at 25°C) [Jeyakanthan 2010]; 0.089 mM for P1,P6-bis(5'-adenosyl) hexaphosphate (in 50 mM Tris-HCl, 100 mM KCl, 5 mM MgCl2, pH 7.6, at 25°C) [Jeyakanthan 2010]; 0.183 mM for P1,P5-bis(5'-adenosyl) pentaphosphate (in 50 mM Tris-HCl, 100 mM KCl, 5 mM MgCl2, pH 7.6, at 25°C) [Jeyakanthan 2010]
kcat in Aquifex aeolicus: 0.2 s-1 for P1,P6-bis(5'-adenosyl) hexaphosphate (in 50 mM Tris-HCl, 100 mM KCl, 5 mM MgCl2, pH 7.6, at 25°C) [Jeyakanthan 2010]; 1.4 s-1 for P1,P5-bis(5'-adenosyl) pentaphosphate (in 50 mM Tris-HCl, 100 mM KCl, 5 mM MgCl2, pH 7.6, at 25°C) [Jeyakanthan 2010]; 2.5 s-1 for P1,P4-bis(5'-adenosyl) tetraphosphate (in 50 mM Tris-HCl, 100 mM KCl, 5 mM MgCl2, pH 7.6, at 25°C) [Jeyakanthan 2010]
kcat/KM in Aquifex aeolicus: 2.2 mM-1 s-1 for P1,P6-bis(5'-adenosyl) hexaphosphate (in 50 mM Tris-HCl, 100 mM KCl, 5 mM MgCl2, pH 7.6, at 25°C) [Jeyakanthan 2010]; 7.6 mM-1 s-1 for P1,P5-bis(5'-adenosyl) pentaphosphate (in 50 mM Tris-HCl, 100 mM KCl, 5 mM MgCl2, pH 7.6, at 25°C) [Jeyakanthan 2010]; 46 mM-1 s-1 for P1,P4-bis(5'-adenosyl) tetraphosphate (in 50 mM Tris-HCl, 100 mM KCl, 5 mM MgCl2, pH 7.6, at 25°C) [Jeyakanthan 2010]
Crystal structure in Aquifex aeolicus: free and ATP-bound enzyme, hanging drop vapor diffusion method, using 0.1 M Tris-HCl pH 7.6, 29% (w/v) PEG 3350, and 0.75 M NaCl (free enzyme) or 1 ml 0.1 M Tris-HCl pH 8.8, 25% (w/v) PEG 3350, and 0.2 M NaCl (ATP-bound enzyme) [Jeyakanthan 2010]
Cloning in Aquifex aeolicus: expressed in Escherichia coli BL21-CodonPlus (DE3)-RIL cells [Jeyakanthan 2010]
Purification in Aquifex aeolicus: Toyopearl SuperQ-650M column chromatography, Resource Q column chromatography, Bio-Scale CHT2-I column chromatography, and Superdex 75 gel filtration [Jeyakanthan 2010]
Names used in Aquifex aeolicus: Ap4A hydrolase [Jeyakanthan 2010]; asymmetric Ap4A hydrolase [Jeyakanthan 2010]; asymmetric diadenosine tetraphosphate hydrolase [Jeyakanthan 2010]; ATP-producing Ap4A hydrolase [Jeyakanthan 2010]

Protein in Myxococcus xanthus: MXAN_1509 (Q1DC62) [Sasaki 2014]
Substrates and products in Myxococcus xanthus: PrpA exhibits a phosphatase activity towards p-nitrophenyl phosphate, tyrosine phosphopeptide and tyrosine-phosphorylated protein and a weak hydrolase activity towards ATP [Sasaki 2014]; P1,P4-bis(5'-adenosyl)tetraphosphate + H2O -> AMP + ATP (product: in the presence of Mn2+, PrpA hydrolyzes Ap4A mainly into AMP and ATP, whereas in the presence of Co2+ PrpA hydrolyzes Ap4A into two molecules of ADP, reaction of EC 3.6.1.41) [Sasaki 2014]; P1,P5-bis(5'-adenosyl)pentaphosphate + H2O -> AMP + adenosine 5'-tetraphosphate [Sasaki 2014]
Metals and ions in Myxococcus xanthus: Co2+ (about 50% of the activity with Mn2+. In the presence of Mn2+, PrpA hydrolyzes P1,P3-bis(5'-adenosyl)tetraphosphate mainly into AMP and ATP, whereas in the presence of Co2+, PrpA hydrolyzes P1,P3-bis(5'-adenosyl)tetraphosphate into two molecules of ADP, reaction of EC 3.6.1.17) [Sasaki 2014]; Mn2+ (best activator. In the presence of Mn2+, PrpA hydrolyzes Ap4A mainly into AMP and ATP, whereas in the presence of Co2+ PrpA hydrolyzes P1,P3-bis(5'-adenosyl)tetraphosphate into two molecules of ADP, reaction of EC 3.6.1.17) [Sasaki 2014]
Inhibitors (-) in Myxococcus xanthus: EDTA (5 mM, 13.2% residual activity) [Sasaki 2014]; glycerol phosphate (20 mM, 46.1% residual activity) [Sasaki 2014]; iodoacetic acid (10 mM, 58.8% residual activity) [Sasaki 2014]; N-ethylmaleimide (1 mM, 73.8% residual activity) [Sasaki 2014]; trisodium phosphate (20 mM, 24.8% residual activity) [Sasaki 2014]
KM in Myxococcus xanthus: 0.14 mM for P1,P4-bis(5'-adenosyl)tetraphosphate (pH 8.0, 50°C, presence of 1 mM Mn2+) [Sasaki 2014]; 0.19 mM for P1,P5-bis(5'-adenosyl)pentaphosphate (pH 8.0, 50°C, presence of 1 mM Mn2+) [Sasaki 2014]
kcat in Myxococcus xanthus: 0.035 s-1 for P1,P5-bis(5'-adenosyl)pentaphosphate (pH 8.0, 50°C, presence of 1 mM Mn2+) [Sasaki 2014]; 0.055 s-1 for P1,P4-bis(5'-adenosyl)tetraphosphate (pH 8.0, 50°C, presence of 1 mM Mn2+) [Sasaki 2014]
kcat/KM in Myxococcus xanthus: 0.18 mM-1 s-1 for P1,P5-bis(5'-adenosyl)pentaphosphate (pH 8.0, 50°C, presence of 1 mM Mn2+) [Sasaki 2014]; 0.4 mM-1 s-1 for P1,P4-bis(5'-adenosyl)tetraphosphate (pH 8.0, 50°C, presence of 1 mM Mn2+) [Sasaki 2014]
Names used in Myxococcus xanthus: MXAN_1509 [Sasaki 2014]; PrpA [Sasaki 2014]

Protein in Solanum lycopersicum: tomato [Hause 1997, Feussner 1996]
Natural substrates and products in Solanum lycopersicum: P1,P4-bis(5'-adenosyl) tetraphosphate + H2O -> ATP + AMP [Hause 1997]; P1,P4-bis(5'-adenosyl) tetraphosphate + H2O -> ATP + AMP (stress response) [Feussner 1996]; P1,P4-bis(5'-guanosyl)tetraphosphate + H2O -> GTP + GMP [Feussner 1996]
Substrates and products in Solanum lycopersicum: P1,P4-bis(5'-adenosyl) tetraphosphate + H2O -> ATP + AMP [Feussner 1996]; P1,P5-bis(5'-adenosyl) pentaphosphate + H2O -> ADP + ATP [Feussner 1996]; P1,P6-bis(5'-adenosyl) hexaphosphate + H2O -> 2 ATP [Feussner 1996]
Metals and ions in Solanum lycopersicum: Co2+ (weak stimulation) [Feussner 1996]; Mg2+ (required) [Feussner 1996]; Mn2+ [Feussner 1996]
Inhibitors (-) in Solanum lycopersicum: fluoride [Feussner 1996]
Localisation in Solanum lycopersicum: nucleus (interphase cells, not present during mitosis) [Hause 1997]
Source tissue in Solanum lycopersicum: cell suspension culture [Hause 1997]
Molecular weight in Solanum lycopersicum: 20000 Da (SDS-PAGE) [Hause 1997, Feussner 1996]
pH optimum in Solanum lycopersicum: 6.5-9 (very broad optimum range) [Feussner 1996]

Protein in Photinus pyralis: firefly [McLennan 1995]
Natural substrates and products in Photinus pyralis: P1,P4-bis(5'-adenosyl) tetraphosphate + H2O -> ATP + AMP (possible role as reporter for luciferase gene) [McLennan 1995]
Substrates and products in Photinus pyralis: P1,P4-bis(5'-adenosyl) tetraphosphate + H2O -> ATP + AMP [McLennan 1995]; P1,P5-bis(5'-adenosyl) pentaphosphate + H2O -> ADP + ATP [McLennan 1995]; P1,P6-bis(5'-adenosyl) hexaphosphate + H2O -> 2 ATP [McLennan 1995]
Inhibitors (-) in Photinus pyralis: adenosine 5'-tetraphosphate (competitive; Ki in nanomolar range) [McLennan 1995]; fluoride (Ki: 0.05; non-competitive) [McLennan 1995]
KM in Photinus pyralis: 0.0019 mM for P1,P4-bis(5'-adenosyl) tetraphosphate [McLennan 1995]
kcat in Photinus pyralis: 3.6 s-1 for P1,P4-bis(5'-adenosyl) tetraphosphate [McLennan 1995]
Specific activity in Photinus pyralis: 0.02 µmol/min/mg (crude extract) [McLennan 1995]; 13.5 µmol/min/mg (purified enzyme) [McLennan 1995]
Subunits in Photinus pyralis: monomer (1 * 16000, SDS-PAGE, gel filtration) [McLennan 1995]
Molecular weight in Photinus pyralis: 14500 Da (gel filtration) [McLennan 1995]; 16000 Da (SDS-PAGE) [McLennan 1995]

Protein in Saccharomyces cerevisiae: studied in [Guranowski 1990]; Schizosaccharomyces pombe [Robinson 1993]
Natural substrates and products in Saccharomyces cerevisiae: P1,P4-bis(5'-adenosyl) tetraphosphate + H2O -> ATP + AMP [Guranowski 1990, Robinson 1993]; P1,P4-bis(5'-guanosyl)tetraphosphate + H2O -> GTP + GMP [Robinson 1993]
Activators (+) in Saccharomyces cerevisiae: beta-mercaptoethanol (slight activation) [Robinson 1993]; dithiothreitol (slight activation) [Robinson 1993]; phosphate (activating below 30 mM) [Robinson 1993]
Inhibitors (-) in Saccharomyces cerevisiae: fluoride (non-competitive, strong inhibition, reversible) [Guranowski 1990]; fluoride (no effect) [Robinson 1993]; phosphate (inhibitory above 30 mM) [Robinson 1993]
Molecular weight in Saccharomyces cerevisiae: 22000 Da (SDS-PAGE) [Robinson 1993]; 49000 Da (gel filtration) [Robinson 1993]
Purification in Saccharomyces cerevisiae: partial [Robinson 1993]

References:
[Warner 1965] Warner, A.H.; Finamore, F.J. Isolation, purification, and characterization of P1,P4-diguanosine 5'-tetraphosphate asymmetrical-pyrophosphohydrolase from brine shrimp eggs (1965), Biochemistry, 4, 1568-1575.
[Vallejo 1974] Vallejo, C.G.; Sillero, M.A.G.; Sillero, A. Diguanosinetetraphosphate guanosylhydrolase in Artemia salina (1974), Biochim. Biophys. Acta, 358, 117-125.
[Lobaton 1975] Lobaton, C.D.; Vallejo, C.G.; Sillero, A.; Sillero, M.A.G. Diguanosinetetraphosphatase from rat liver: Activity on diadenosine tetraphosphate and inhibition by adenosine tetraphosphate (1975), Eur. J. Biochem., 50, 495-501.
[Vallejo 1976] Vallejo, C.G.; Lobaton, C.D.; Quintanilla, M.; Sillero, A.; Sillero, M.A.G. Dinucleosidasetetraphosphatase in rat liver and Artemia salina (1976), Biochim. Biophys. Acta, 438, 304-309.
[Moreno 1982] Moreno, A.; Lobaton, C.D.; Sillero, M.A.G.; Sillero, A. Dinucleosidetetraphosphatase from Ehrlich ascites tumour cells: inhibition by adenosine, guanosine and uridine 5-tetraphosphates (1982), Int. J. Biochem., 14, 629-634.
[Cameselle 1982] Cameselle, J.C.; Costas, M.J.; Sillero, M.A.G.; Sillero, A. Bis-(5-guanosyl) tetraphosphatase in rat tissues (1982), Biochem. J., 201, 405-410.
[Costas 1986] Costas, M.J.; Cameselle, J.C.; Sillero, A. Mitochondrial location of rat liver dinucleoside triphosphatase (1986), J. Biol. Chem., 261, 2064-2067.
[Cameselle 1983] Cameselle, J.C.; Costas, M.J.; Sillero, M.A.G.; Sillero, A. Dinucleosidetetraphosphatase inhibition by Zn(II) (1983), Biochem. Biophys. Res. Commun., 113, 717-722.
[Cameselle 1984] Cameselle, J.C.; Costas, M.J.; Sillero, M.A.G.; Sillero, A. Two low Km hydrolytic activities on dinucleoside 5',5'''-P1,P4-tetraphosphates in rat liver. Characterization as the specific dinucleoside tetraphosphatase and a phosphodiesterase-I-like enzyme (1984), J. Biol. Chem., 259, 2879-2885.
[Costas 1987] Costas, M.J.; Cameselle, J.C. Binding of zinc (II) to beta-D-fructose 2,6-bisphosphate (1987), Biochem. Biophys. Res. Commun., 143, 206-211.
[Hause 1997] Hause, B.; Feussner, K.; Wasternack, C. Nuclear location of a diadenosine 5',5'''-P1,P4-tetraphosphate (Ap4A) hydrolase in tomato cells grown in suspension cultures (1997), Bot. Acta, 110, 452-457.
[McLennan 1995] McLennan, A.G.; Mayers, E.; Walker-Smith, I.; Chen, H. Lanterns of firefly Photinus pyralis contain abundant diadenosine 5',5'''-P1,P4-tetraphosphate pyrophosphohydrolase activity (1995), J. Biol. Chem., 270, 3706-3709.
[Pinto 1991] Pinto, R.M.; Costas, M.J.; Fernandez, A.; Canales, J.; Garcia-Agundez, J.A.; Camselle, J.C. Dinucleoside tetraphosphatase from human blood cells: Purification and characterization as a high specific activity enzyme recognized by an anti-rat tetraphosphatase antibody (1991), FEBS Lett., 287, 85-88.
[Guranowski 1990] Guranowski, A. Fluoride is a strong specific inhibitor of (asymmetrical) Ap4A hydrolases (1990), FEBS Lett., 262, 205-208.
[Feussner 1996] Feussner, K.; Guranowski, A.; Kostka, S.; Wasternack, C. Diadenosine 5',5'''-P1,P4-tetraphosphate (Ap4A) hydrolase from tomato (Lycopersicon esculentum cv. Lukullus): Purification, biochemical properties and behaviour during stress (1996), Z. Naturforsch. C, 51, 477-486.
[Robinson 1993] Robinson, A.K.; de la Pena C.E.; Barnes, L.D. Isolation and charcterization of diadenosine tetraphosphate (Ap4A) hydrolase from Schizosaccharomyces pombe (1993), Biochim. Biophys. Acta, 1161, 139-148.
[Winward 2007] Winward, L.; Whitfield, W.G.; Woodman, T.J.; McLennan, A.G.; Safrany, S.T. Characterisation of a bis(5-nucleosyl)-tetraphosphatase (asymmetrical) from Drosophila melanogaster (2007), Int. J. Biochem. Cell Biol., 39, 943-954.
[Szurmak 2008] Szurmak, B.; Wyslouch-Cieszyeska, A.; Wszelaka-Rylik, M.; Bal, W.; Dobrzanska, M. A diadenosine 5',5''-P1P4 tetraphosphate (Ap4A) hydrolase from Arabidopsis thaliana that is activated preferentially by Mn2+ ions (2008), Acta Biochim. Pol., 55, 151-160.
[Jeyakanthan 2010] Jeyakanthan, J.; Kanaujia, S.P.; Nishida, Y.; Nakagawa, N.; Praveen, S.; Shinkai, A.; Kuramitsu, S.; Yokoyama, S.; Sekar, K. Free and ATP-bound structures of Ap4A hydrolase from Aquifex aeolicus V5 (2010), Acta Crystallogr. Sect. D, 66, 116-124.
[Barta 2014] Barta, M.L.; Lovell, S.; Sinclair, A.N.; Battaile, K.P.; Hefty, P.S. Chlamydia trachomatis CT771 (nudH) is an asymmetric Ap4A hydrolase (2014), Biochemistry, 53, 214-224.
[Osman 2012] Osman, W.; Endo, S.; Oh-Hashi, K.; Kitamura, Y.; Kitade, Y. Molecular characterization and mutational analysis of recombinant diadenosine 5',5''-P1,P4-tetraphosphate hydrolase from Plasmodium falciparum (2012), Biol. Pharm. Bull., 35, 1191-1196.
[Sasaki 2014] Sasaki, M.; Takegawa, K.; Kimura, Y. Enzymatic characteristics of an ApaH-like phosphatase, PrpA, and a diadenosine tetraphosphate hydrolase, ApaH, from Myxococcus xanthus (2014), FEBS Lett., 588, 3395-3402.